Adenosylcobalamin biosynthesis in Desulfitobacterium hafniense (strain Y51)

Class: Cofactor biosynthesis

Member: Cobyric acid synthase, gene cobQ (DSY4062), UniProt Q24Q41
  Function: Catalyzes amidations at positions B, D, E, and G on adenosylcobyrinic A,C-diamide. NH(2) groups are provided by glutamine, and one molecule of ATP is hydrogenolyzed for each amidation.
  Evidence for the pathway: by sequence model

Sub-pathway: cob(II)yrinate a,c-diamide from sirohydrochlorin (anaerobic route)
Step 6 of 10: Cobalt-precorrin-5B C(1)-methyltransferase, gene cbiD (DSY4072), UniProt Q24Q31, EC 2.1.1.195
  Co-precorrin-5B + S-adenosyl-L-methionine = Co-precorrin-6A + S-adenosyl-L-homocysteine [RHEA:26285]
  Evidence for the pathway: by sequence model

Sub-pathway: adenosylcobalamin from cob(II)yrinate a,c-diamide
Step 7 of 7: Adenosylcobinamide-GDP ribazoletransferase, gene cobS (DSY2116), UniProt Q24VN7, EC 2.7.8.26
  alpha-ribazole + adenosylcob(III)inamide-GDP = adenosylcob(III)alamin + GMP + H(+) [RHEA:16049]
  alpha-ribazole 5'-phosphate + adenosylcob(III)inamide-GDP = adenosylcob(III)alamin 5'-phosphate + GMP + H(+) [RHEA:23560]
  Cofactors: Mg(2+)
  Location: Cell membrane; Multi-pass membrane protein
  Function: Joins adenosylcobinamide-GDP and alpha-ribazole to generate adenosylcobalamin (Ado-cobalamin). Also synthesizes adenosylcobalamin 5'-phosphate from adenosylcobinamide-GDP and alpha-ribazole 5'-phosphate.
  Evidence for the pathway: by sequence model
